MNXR175339: oxygenase, camphor 1,2-mono

Reaction: (1R,4R)-bornane-2,5-dione (MNXM1363755) + O2 (MNXM735438) + Reduced-Rubredoxins (MNXM739107) = (1R,4R)-5-oxo-1,2-campholide (MNXM1371518) + Oxidized-Rubredoxins (MNXM739055) + H2O (WATER)
Not balanced or not checked.
Compounds:
- (1R,4R)-bornane-2,5-dione (MNXM1363755; chebi:15392), C10H14O2, charge 0, SMILES CC1(C)[C@H]2CC(=O)[C@]1(C)CC2=O
- O2 (MNXM735438; chebi:15379), O2, charge 0, SMILES O=O
- Reduced-Rubredoxins (MNXM739107; seedM:cpd28075), Fe*8, charge 2, SMILES [*][*][Fe+2]([*][*])([*][*])[*][*]
- (1R,4R)-5-oxo-1,2-campholide (MNXM1371518; chebi:18130), C10H14O3, charge 0, SMILES CC1(C)[C@H]2CC(=O)O[C@]1(C)CC2=O
- Oxidized-Rubredoxins (MNXM739055; seedM:cpd27750), Fe*8, charge 3, SMILES [*][*][Fe+3]([*][*])([*][*])[*][*]
- H2O (WATER; mnx:WATER), H2O, charge 0, SMILES [H]O[H]
EC numbers: 1.14.15.2 (Transferred entry: 1.14.14.108)

The same reaction in each source database:
- ModelSEED rxn19250 (oxygenase, camphor 1,2-mono; (+)-camphor,reduced-rubredoxin:oxygen oxidoreductase (1,2-lactonizing); 2,5-diketocamphane lactonizing enzyme; CAMPHOR-12-MONOOXYGENASE-RXN.c; camphor 1,2-monooxygenase; camphor ketolactonase I; ketolactonase I): O2 + 2 H+ + 2,5-Diketocamphane + Reduced-Rubredoxins = H2O + 5-Oxo-1,2-campholide + Oxidized-Rubredoxins
